SPC110 (SGD:S000002764)
Organism: Saccharomyces cerevisiae S288C
Type: Gene Ontology causal activity model

Annotated activities:
- SPC110 has calmodulin binding; input CMD1 [direct assay: PMID 8886974]
- SPC110 acts in protein-containing complex assembly (input gamma-tubulin small complex; output gamma-tubulin ring complex) [direct assay: PMID 27226487]
- SPC110 acts in gamma-tubulin complex localization to nuclear side of mitotic spindle pole body [physical interaction: PMID 9384578]
- SPC110 acts in protein localization to mitotic spindle pole body (input CMD1) [mutant phenotype: PMID 8886974]
- SPC110 acts in gamma-tubulin complex localization to nuclear side of mitotic spindle pole body (input gamma-tubulin small complex) [direct assay: PMID 9384578]
- SPC110 acts in karyogamy involved in conjugation with cellular fusion [mutant phenotype: PMID 12836012]
- SPC110 acts in mitotic spindle elongation [mutant phenotype: PMID 23468650]
- SPC110 acts in positive regulation of microtubule nucleation [mutant phenotype: PMID 24842996]
- SPC110 has protein-containing complex binding; input gamma-tubulin small complex [mutant phenotype: PMID 24842996]
- SPC110 has structural constituent of cytoskeleton [mutant phenotype: PMID 7503995]
Other statements:
- SPC110 (located in central plaque of spindle pole body) [direct assay: PMID 8886974]
- SPC110 (located in inner plaque of spindle pole body) [direct assay: PMID 28331072]
- SPC110 (located in nucleus) [high throughput direct assay: PMID 26928762]